(4Z,7Z,10Z)-hexadecatrienoyl-CoA + O2 = (2E,4Z,7Z,10Z)-hexadecatetraenoyl-CoA + H2O2
Rhea reaction RHEA:84911

Left side:
- (4Z,7Z,10Z)-hexadecatrienoyl-CoA [(4Z,7Z,10Z)-hexadecatrienoyl-CoA(4−)]: CHEBI:233781; formula C37H56N7O17P3S, charge -4; SMILES CCCCC/C=C\C/C=C\C/C=C\CCC(=O)SCCNC(=O)CCNC(=O)[C@H](O)C(C)(C)COP(=O)([O-])OP(=O)([O-])OC[C@H]1O[C@@H](n2cnc3c(N)ncnc32)[C@H](O)[C@@H]1OP(=O)([O-])[O-]
- O2 [dioxygen]: CHEBI:15379; formula O2, charge 0; SMILES O=O
Right side:
- (2E,4Z,7Z,10Z)-hexadecatetraenoyl-CoA [(2E,4Z,7Z,10Z)-hexadecatetraenoyl-CoA(4−)]: CHEBI:233783; formula C37H54N7O17P3S, charge -4; SMILES CCCCC/C=C\C/C=C\C/C=C\C=C\C(=O)SCCNC(=O)CCNC(=O)[C@H](O)C(C)(C)COP(=O)([O-])OP(=O)([O-])OC[C@H]1O[C@@H](n2cnc3c(N)ncnc32)[C@H](O)[C@@H]1OP(=O)([O-])[O-]
- H2O2 [hydrogen peroxide]: CHEBI:16240; formula H2O2, charge 0; SMILES OO
Reaction SMILES (left to right): CCCCC/C=C\C/C=C\C/C=C\CCC(=O)SCCNC(=O)CCNC(=O)[C@H](O)C(C)(C)COP(=O)([O-])OP(=O)([O-])OC[C@H]1O[C@@H](N2C=NC3=C2N=CN=C3N)[C@H](O)[C@@H]1OP(=O)([O-])[O-].O=O>>CCCCC/C=C\C/C=C\C/C=C\C=C\C(=O)SCCNC(=O)CCNC(=O)[C@H](O)C(C)(C)COP(=O)([O-])OP(=O)([O-])OC[C@H]1O[C@@H](N2C=NC3=C2N=CN=C3N)[C@H](O)[C@@H]1OP(=O)([O-])[O-].[H]OO[H]
Status: preliminary, chemically balanced.
Comment: Inferred from experimental evidence in parent RHEA:78851.
Specific form of: a long-chain 2,3-saturated fatty acyl-CoA + O2 = a long-chain (2E)-enoyl-CoA + H2O2 (RHEA:78851)

Enzymes curated in Swiss-Prot (7 proteins, 7 organisms):
- Bos taurus (Bovine): ACOX1, Peroxisomal acyl-coenzyme A oxidase 1 (Q3SZP5; physiological direction left-to-right; by similarity)
- Cavia porcellus (Guinea pig): ACOX1, Peroxisomal acyl-coenzyme A oxidase 1 (Q9Z1N0; physiological direction left-to-right; by similarity)
- Homo sapiens (Human): ACOX1, Peroxisomal acyl-coenzyme A oxidase 1 (Q15067; physiological direction left-to-right; curator inference; PMID:17458872)
- Mus musculus (Mouse): Acox1, Peroxisomal acyl-coenzyme A oxidase 1 (Q9R0H0; physiological direction left-to-right; by similarity)
- Phascolarctos cinereus (Koala): ACOX1, Peroxisomal acyl-coenzyme A oxidase 1 (Q8HYL8; physiological direction left-to-right; by similarity)
- Pongo abelii (Sumatran orangutan) (Pongo pygmaeus abelii): ACOX1, Peroxisomal acyl-coenzyme A oxidase 1 (Q5RC19; physiological direction left-to-right; by similarity)
- Rattus norvegicus (Rat): Acox1, Peroxisomal acyl-coenzyme A oxidase 1 (P07872; physiological direction left-to-right; by similarity)

Literature: PMID:35951481
